# Nimesulide (JAN/INN)
KEGG drug D01049

Properties
  Formula: C13H12N2O5S
  Exact mass: 308.0467
  Mol weight: 308.31

Efficacy
  Analgesic, Anti-inflammatory, Antipyretic, COX-2 inhibitor

Targets
  PTGS2 (COX2)

Pathways of the targets
  Arachidonic acid metabolism (hsa00590)

Class
  Anti-inflammatory
  DG01504  Nonsteroidal anti-inflammatory drug (NSAID)

Classification
  Anatomical Therapeutic Chemical (ATC) classification > M MUSCULO-SKELETAL SYSTEM > M01 ANTIINFLAMMATORY AND ANTIRHEUMATIC PRODUCTS > M01A ANTIINFLAMMATORY AND ANTIRHEUMATIC PRODUCTS, NON-STEROIDS > M01AX Other antiinflammatory and antirheumatic agents, non-steroids > M01AX17 Nimesulide
  Anatomical Therapeutic Chemical (ATC) classification > M MUSCULO-SKELETAL SYSTEM > M02 TOPICAL PRODUCTS FOR JOINT AND MUSCULAR PAIN > M02A TOPICAL PRODUCTS FOR JOINT AND MUSCULAR PAIN > M02AA Antiinflammatory preparations, non-steroids for topical use > M02AA26 Nimesulide
  Drug groups > Anti-inflammatory > DG01504  Nonsteroidal anti-inflammatory drug (NSAID)
  Target-based classification of drugs > Enzymes > Oxidoreductases (EC1) > Prostaglandin synthase > PTGS2 (COX2)

Comment
  Sulfonamide derivative
  ATC code: M01AX17 M02AA26

Cross-references
  CAS: 51803-78-2
  PubChem: 7848112
  ChEBI: 44445
  PDB-CCD: NIM[PDBj]
  LigandBox: D01049
  J-GLOBAL: J12.917H
